Reactions and enzymes of one metabolic pathway
1. (3S)-2,3-epoxy-2,3-dihydrosqualene = baruol
   enzyme: baruol synthase (EC 5.4.99.57) [Arabidopsis thaliana BARS1]
   note: natural substrates
   ids: MetaCyc RXN-9685; BRENDA BR49784
Gene names in square brackets are Swiss-Prot proteins with that EC number.

Pathway: baruol biosynthesis (MetaCyc pathway; reactions matched in BKMS-react)